One subsystem of OptFlux repository model iFap484, a genome-scale metabolic model of Faecalibacterium prausnitzii: 20 reactions and 10 genes.

1. maltose transport via ABC system (periplasm), EC 3.6.3.19
   ATP_C10H16N5O13P3 [cytosol] + H2O_H2O [cytosol] + Maltose_C12H22O11 [extraorganism] → ADP_C10H15N5O10P2 [cytosol] + H+ [cytosol] + Phosphate_H3O4P [cytosol] + Maltose_C12H22O11 [cytosol]
   Genes: FAEPRAA2165_03096

2. maltose O-acetyltransferase, EC 2.3.1.79
   Acetyl-CoA_C23H38N7O17P3S + Maltose_C12H22O11 ⇌ Coenzyme A_C21H36N7O16P3S + Acetyl-maltose_C14H24O12  (cytosol)
   Genes: FAEPRAA2165_02581

3. Amylomaltase (maltotriose), EC 2.4.1.25
   Maltose_C12H22O11 + Maltotriose_C18H32O16 → D-Glucose_C6H12O6 + Maltotetraose_C24H42O21  (cytosol)
   Genes: FAEPRAA2165_01982 and FAEPRAA2165_02644

4. Maltodextrin glucosidase (maltotetraose)
   H2O_H2O + Maltotetraose_C24H42O21 → D-Glucose_C6H12O6 + Maltotriose_C18H32O16  (cytosol)
   Genes: FAEPRAA2165_02265 and FAEPRAA2165_02451

5. Maltodextrin glucosidase (maltotriose), EC 3.2.1.20
   H2O_H2O + Maltotriose_C18H32O16 → D-Glucose_C6H12O6 + Maltose_C12H22O11  (cytosol)
   Genes: FAEPRAA2165_02265 and FAEPRAA2165_02451

6. Amylomaltase (maltotetraose), EC 2.4.1.25
   Maltose_C12H22O11 + Maltotetraose_C24H42O21 → D-Glucose_C6H12O6 + Maltopentaose_C30H52O26  (cytosol)
   Genes: FAEPRAA2165_01982 and FAEPRAA2165_02644

7. Maltodextrin glucosidase (maltopentaose), EC 3.2.1.20, 3.2.1.74
   H2O_H2O + Maltopentaose_C30H52O26 → D-Glucose_C6H12O6 + Maltotetraose_C24H42O21  (cytosol)
   Genes: FAEPRAA2165_02265 and FAEPRAA2165_02451

8. Maltodextrin phosphorylase (maltopentaose), EC 2.4.1.1
   Phosphate_H3O4P + Maltopentaose_C30H52O26 ⇌ D-Glucose 1-phosphate_C6H13O9P + Maltotetraose_C24H42O21  (cytosol)
   Genes: FAEPRAA2165_01408 and FAEPRAA2165_03203

9. Maltodextrin phosphorylase (maltohexaose), EC 2.4.1.1
   Phosphate_H3O4P + Maltohexaose_C36H62O31 ⇌ D-Glucose 1-phosphate_C6H13O9P + Maltopentaose_C30H52O26  (cytosol)
   Genes: FAEPRAA2165_01408 and FAEPRAA2165_03203

10. Maltodextrin phosphorylase (maltoheptaose), EC 2.4.1.1
   Phosphate_H3O4P + Maltoheptaose_C42H72O36 ⇌ D-Glucose 1-phosphate_C6H13O9P + Maltohexaose_C36H62O31  (cytosol)
   Genes: FAEPRAA2165_01408 and FAEPRAA2165_03203

11. Maltodextrin glucosidase (maltohexaose), EC 3.2.1.20
   H2O_H2O + Maltohexaose_C36H62O31 → D-Glucose_C6H12O6 + Maltopentaose_C30H52O26  (cytosol)
   Genes: FAEPRAA2165_02265 and FAEPRAA2165_02451

12. Amylomaltase (maltopentaose), EC 2.4.1.25
   Maltose_C12H22O11 + Maltopentaose_C30H52O26 → D-Glucose_C6H12O6 + Maltohexaose_C36H62O31  (cytosol)
   Genes: FAEPRAA2165_01982 and FAEPRAA2165_02644

13. Amylomaltase (maltohexaose), EC 2.4.1.25
   Maltose_C12H22O11 + Maltohexaose_C36H62O31 → D-Glucose_C6H12O6 + Maltoheptaose_C42H72O36  (cytosol)
   Genes: FAEPRAA2165_01982 and FAEPRAA2165_02644

14. Maltodextrin glucosidase (maltoheptaose), EC 3.2.1.20
   H2O_H2O + Maltoheptaose_C42H72O36 → D-Glucose_C6H12O6 + Maltohexaose_C36H62O31  (cytosol)
   Genes: FAEPRAA2165_02265 and FAEPRAA2165_02451

15. maltose transport via PEP:Pyr PTS (periplasm)
   Phosphoenolpyruvate_C3H5O6P [cytosol] + Maltose_C12H22O11 [extraorganism] → Pyruvate_C3H4O3 [cytosol] + Maltose 6'-phosphate_C12H23O14P [cytosol]
   Genes: FAEPRAA2165_00287 and FAEPRAA2165_00657

16. Maltotriose transport via ABC system (periplasm), EC 3.6.3
   ATP_C10H16N5O13P3 [cytosol] + H2O_H2O [cytosol] + Maltotriose_C18H32O16 [extraorganism] → ADP_C10H15N5O10P2 [cytosol] + H+ [cytosol] + Phosphate_H3O4P [cytosol] + Maltotriose_C18H32O16 [cytosol]
   Genes: FAEPRAA2165_03096

17. maltotetraose transport via ABC system (periplasm), EC 3.6.3
   ATP_C10H16N5O13P3 [cytosol] + H2O_H2O [cytosol] + Maltotetraose_C24H42O21 [extraorganism] → ADP_C10H15N5O10P2 [cytosol] + H+ [cytosol] + Phosphate_H3O4P [cytosol] + Maltotetraose_C24H42O21 [cytosol]
   Genes: FAEPRAA2165_03096

18. maltohexaose transport via ABC system (periplasm)
   ATP_C10H16N5O13P3 [cytosol] + H2O_H2O [cytosol] + Maltohexaose_C36H62O31 [extraorganism] → ADP_C10H15N5O10P2 [cytosol] + H+ [cytosol] + Phosphate_H3O4P [cytosol] + Maltohexaose_C36H62O31 [cytosol]
   Genes: FAEPRAA2165_03096

19. maltopentaose transport via ABC system (periplasm)
   ATP_C10H16N5O13P3 [cytosol] + H2O_H2O [cytosol] + Maltopentaose_C30H52O26 [extraorganism] → ADP_C10H15N5O10P2 [cytosol] + H+ [cytosol] + Phosphate_H3O4P [cytosol] + Maltopentaose_C30H52O26 [cytosol]
   Genes: FAEPRAA2165_03096

20. 1,4-alpha-D-glucan transport via ABC system (periplasm)
   ATP_C10H16N5O13P3 [cytosol] + H2O_H2O [cytosol] + 1,4-alpha-D-glucan_C36H62O31 [extraorganism] → ADP_C10H15N5O10P2 [cytosol] + H+ [cytosol] + Phosphate_H3O4P [cytosol] + 1,4-alpha-D-glucan_C36H62O31 [cytosol]
   Genes: FAEPRAA2165_03096

Genes: FAEPRAA2165_03096, FAEPRAA2165_00287, FAEPRAA2165_00657, FAEPRAA2165_02581, FAEPRAA2165_02265, FAEPRAA2165_02451, FAEPRAA2165_01408, FAEPRAA2165_03203, FAEPRAA2165_01982, FAEPRAA2165_02644

Subsystem: Maltose and Maltopentaose and Maltotetraose and Maltotriose